ribosomal protein S6 kinase B1
Class: enzyme
Family: p70 subfamily
Genes: human RPS6KB1; mouse Rps6kb1; rat Rps6kb1

Ligands:
GLXC-26326 (inhibitor, inhibition; human)
GNE-3511 (inhibitor, inhibition; pIC50 5.7; human; PMID 17201405)
LY2584702 (inhibitor, inhibition; pIC50 8.4; human; PMID 24440085)
PF-4708671 (inhibitor, inhibition, selective; pIC50 7.7; human; PMID 20704563)
Sanofi-14h (inhibitor, inhibition; pIC50 7.1; human; PMID 27481935)
compound 1 [PMID: 20005102] (inhibitor, inhibition; pIC50 8.1; human; PMID 20005102)
compound E22 [PMID: 31298542] (inhibitor, inhibition; pIC50 8.1; human; PMID 31298542)
rupitasertib (inhibitor, inhibition; pIC50 9.0; human; PMID 27186432)